cGAS is activated by mtDNA, thereby catalyzing the formation of cGAMP
Innate Immunity Reimagined: Metabolic Reprogramming as a Gateway to Novel Therapeutics. Chuan-Han Deng, et al. Int J Biol Sci. 2025;21(11). PMC12374831, F4

cGAS is activated by mtDNA, thereby catalyzing the formation of cGAMP. cGAMP binds to STING and promotes its transfer from the endoplasmic reticulum to the Golgi apparatus, subsequently activating downstream inflammatory pathways

Candidate Homo sapiens genes, from OCR of the figure and alias matching: CGAS, ATP8A2, MTG1, STING1, IRF3, CHUK, IKBKB, IKBKG, IKBKE, TBK1, RELA, SYT1, GORASP1, WNK1, CD40, ARHGEF7, ASCC1, H3P40, NFKBIA
